Pathway figure: Metabolic Syndrome Is Associated with Increased Oxo-Nitrative Stress and Asthma-Like Changes in Lungs
Paper: Metabolic Syndrome Is Associated with Increased Oxo-Nitrative Stress and Asthma-Like Changes in Lungs. Vijay Pal Singh, et al. PLoS One. 2015;10(6):e0129850. PMC4476757, F7
Automatic matches of the figure's words to Homo sapiens gene names (unchecked): NOS3

Caption: . Arginine-NO pathway.
